EC 1.1.1.3: homoserine dehydrogenase

Class: Oxidoreductases (EC 1.-.-.-) > Acting on the CH-OH group of donors (EC 1.1.-.-) > With NAD(+) or NADP(+) as acceptor (EC 1.1.1.-)
Reaction catalysed:
- L-homoserine + NAD(+) = L-aspartate 4-semialdehyde + NADH + H(+)
- L-homoserine + NADP(+) = L-aspartate 4-semialdehyde + NADPH + H(+)
Rhea reactions: L-homoserine + NAD(+) = L-aspartate 4-semialdehyde + NADH + H(+) (RHEA:15757); L-homoserine + NADP(+) = L-aspartate 4-semialdehyde + NADPH + H(+) (RHEA:15761)
Comments:
- The enzyme from Saccharomyces cerevisiae acts most rapidly with NAD(+); the Neurospora enzyme with NADP(+).
- The enzyme from Escherichia coli is a multifunctional protein, which also catalyzes the reaction of EC 2.7.2.4.
Cofactors recorded on its proteins: a metal cation (33)
Pathways recorded on its proteins:
- Amino-acid biosynthesis; L-methionine biosynthesis via de novo pathway; L-homoserine from L-aspartate (46)
- Amino-acid biosynthesis; L-threonine biosynthesis; L-threonine from L-aspartate (46)
- Amino-acid biosynthesis; L-lysine biosynthesis via DAP pathway; (S)-tetrahydrodipicolinate from L-aspartate (12)

Swiss-Prot proteins (35 in 31 organisms):
- Arabidopsis thaliana (Mouse-ear cress): AKHSDH1 (Q9SA18), AKHSDH2 (O81852)
- Aspergillus nidulans (strain FGSC A4 / ATCC 38163 / CBS 112.46 / NRRL 194 / M139) (Emericella nidulans): AN2882 (Q5B998)
- Bacillus subtilis (strain 168): hom (P19582)
- Buchnera aphidicola subsp. Acyrthosiphon pisum (strain APS) (Acyrthosiphon pisum symbiotic bacterium): thrA (P57290)
- Buchnera aphidicola subsp. Baizongia pistaciae (strain Bp): thrA (Q89AR4)
- Buchnera aphidicola subsp. Schizaphis graminum (strain Sg): thrA (Q8K9U9)
- Corynebacterium glutamicum (strain ATCC 13032 / DSM 20300 / JCM 1318 / BCRC 11384 / CCUG 27702 / LMG 3730 / NBRC 12168 / NCIMB 10025 / NRRL B-2784 / 534): hom (P08499)
- Daucus carota (Wild carrot): P37142
- Escherichia coli (strain K12): thrA (P00561), metL (P00562)
- Haemophilus influenzae (strain ATCC 51907 / DSM 11121 / KW20 / Rd): thrA (P44505)
- Helicobacter pylori (strain ATCC 700392 / 26695) (Campylobacter pylori): hom (P56429)
- Helicobacter pylori (strain J99 / ATCC 700824) (Campylobacter pylori J99): hom (Q9ZL20)
- Lactococcus lactis subsp. cremoris (Streptococcus cremoris): hom (P52985)
- Lactococcus lactis subsp. lactis (strain IL1403) (Streptococcus lactis): hom (Q9CGD8)
- Methanocaldococcus jannaschii (strain ATCC 43067 / DSM 2661 / JAL-1 / JCM 10045 / NBRC 100440) (Methanococcus jannaschii): hom (Q58997)
- Methylobacillus glycogenes: hom (P37143), hom (P37144)
- Mycobacterium bovis (strain ATCC BAA-935 / AF2122/97): hom (P63630)
- Mycobacterium leprae (strain TN): hom (P46806)
- Mycobacterium tuberculosis (strain ATCC 25618 / H37Rv): hom (P9WPX1)
- Mycobacterium tuberculosis (strain CDC 1551 / Oshkosh): hom (P9WPX0)
- Neisseria gonorrhoeae (strain ATCC 700825 / FA 1090): NGO_0779 (Q5F8J4)
- Paracoccidioides brasiliensis (strain Pb18): PADG_00663 (C1G1C3)
- Pseudomonas aeruginosa (strain ATCC 15692 / DSM 22644 / CIP 104116 / JCM 14847 / LMG 12228 / 1C / PRS 101 / PAO1): hom (P29365)
- Pseudomonas alvandae (Pseudomonas canavaninivorans): JFQ02_09240 (P0DXC5)
- Pyrococcus horikoshii (strain ATCC 700860 / DSM 12428 / JCM 9974 / NBRC 100139 / OT-3): PH1075 (O58802)
- Saccharomyces cerevisiae (strain ATCC 204508 / S288c) (Baker's yeast): HOM6 (P31116)
- Schizosaccharomyces pombe (strain 972 / ATCC 24843) (Fission yeast): hom6 (O94671)
- Serratia marcescens: thrA (P27725)
- Sulfurisphaera tokodaii (strain DSM 16993 / JCM 10545 / NBRC 100140 / 7) (Sulfolobus tokodaii): hom (F9VNG5)
- Synechocystis sp. (strain ATCC 27184 / PCC 6803 / Kazusa): hom (P52986)
- Zea mays (Maize): AKHSDH1 (P49079), AKHSDH2 (P49080)
